# PMM1
Organism: Homo sapiens

Complexes listed under this subunit:
alpha-D-mannose 1,6-phosphomutase: PMM1 [ComplexPortal; PMID 14755292; PDB:2FUC]